Kif3b (MGI:MGI:107688)
Organism: Mus musculus
Type: Gene Ontology causal activity model

Annotated activities:
- Kif3b has intraciliary transport particle B binding; occurs in retina [PMID 12821668]
- Kif3b has intraciliary transport particle B binding; occurs in metanephros [PMID 12821668]
- Kif3b has intraciliary transport particle B binding; occurs in testis [PMID 12821668]
- Kif3b has protein binding; input Cdh2; occurs in brain [PMID 15834408]
- Kif3b has protein binding; input Kifap3; occurs in brain [PMID 15834408]
- Kif3b has protein binding; input Kif17; occurs in retina [PMID 19384852]
- Kif3b has protein binding; input Ift20 [PMID 12821668]
- Kif3b has protein binding; input Ctnnb1; occurs in brain [PMID 15834408]
- Kif3b has protein binding; input Kif3a [PMID 12821668]
- Kif3b has protein binding; input Ctnnd1; occurs in brain [PMID 15834408]
Other statements:
- Kif3b (located in centrosome (part of fibroblast)) [PMID 25564561]
- Kif3b (located in centrosome) [PMID 19253336]
- Kif3b (located in cilium) [PMID 19253336]
- Kif3b (part of kinesin II complex) [PMID 19384852]